Reaction: camalexin (MNXM10868) + 2 oxidized [NADPH--hemoprotein reductase] (MNXM1090406) + CO2 (MNXM13) + hydrogen cyanide (MNXM727657) + 4 H2O (WATER) = 2 reduced [NADPH--hemoprotein reductase] (MNXM1090405) + 2-(L-cystein-S-yl)-2-(1H-indol-3-yl)-acetonitrile (MNXM11868) + 2 O2 (MNXM735438)
Not balanced or not checked.
Compounds:
- camalexin (MNXM10868; chebi:22990), C11H8N2S, charge 0, SMILES C1=CC2=C(C=C1)C(C1=NC=CS1)=CN2
- oxidized [NADPH--hemoprotein reductase] (MNXM1090406; rheaG:11965)
- CO2 (MNXM13; chebi:16526), CO2, charge 0, SMILES O=C=O
- hydrogen cyanide (MNXM727657; chebi:18407), CHN, charge 0, SMILES [H]C#N
- H2O (WATER; mnx:WATER), H2O, charge 0, SMILES [H]O[H]
- reduced [NADPH--hemoprotein reductase] (MNXM1090405; rheaG:11964)
- 2-(L-cystein-S-yl)-2-(1H-indol-3-yl)-acetonitrile (MNXM11868; chebi:79191), C13H13N3O2S, charge 0, SMILES N#CC(SC[C@H]([NH3+])C(=O)[O-])C1=CNC2=C1C=CC=C2
- O2 (MNXM735438; chebi:15379), O2, charge 0, SMILES O=O

The same reaction in each source database:
- Rhea: 2-(L-cystein-S-yl)-2-(1H-indol-3-yl)-acetonitrile + 2 reduced [NADPH--hemoprotein reductase] + 2 O2 = camalexin + hydrogen cyanide + 2 oxidized [NADPH--hemoprotein reductase] + CO2 + 4 H2O + 2 H(+)

Names: camalexin synthase
EC numbers: 1.14.19.52 (camalexin synthase)
Source identifiers: Rhea 52776
MetaNetX MNXR169924
